RHEA:25484: (-)-camphene synthase

Enzyme classification: EC 4.2.3.117, (-)-camphene synthase
Equation: (2E)-geranyl diphosphate = (1S,4R)-camphene + diphosphate
Participants:
- (2E)-geranyl diphosphate [geranyl diphosphate(3−)]: CHEBI:58057; formula C10H17O7P2, charge -3; SMILES CC(C)=CCC/C(C)=C/COP(=O)([O-])OP(=O)([O-])[O-]
- (1S,4R)-camphene [(−)-camphene]: CHEBI:89; formula C10H16, charge 0; SMILES C=C1[C@@H]2CC[C@@H](C2)C1(C)C
- diphosphate [diphosphate(3−)]: CHEBI:33019; formula HO7P2, charge -3; SMILES O=P([O-])([O-])OP(=O)([O-])O
Reaction SMILES (left to right): CC(C)=CCC/C(C)=C/COP(=O)([O-])OP(=O)([O-])[O-]>>C=C1[C@@H]2CC[C@@H](C2)C1(C)C.O=P([O-])([O-])OP(=O)([O-])O
Status: approved, chemically balanced.
Gene Ontology function: GO:0102703 camphene synthase activity
Cross-references: MetaCyc RXN-5142; KEGG R09972
Specific form of: (2E)-geranyl diphosphate = camphene + diphosphate (RHEA:80391)

Enzymes curated in Swiss-Prot (3 proteins, 3 organisms):
- Abies grandis (Grand fir) (Pinus grandis): ag6, Camphene synthase, chloroplastic (Q948Z0; experimental; PMID:10441373)
- Pinus contorta (Shore pine) (Lodgepole pine): TPS-(-)camp/(+)Apin1, (-)-camphene synthase, chloroplastic (R9QMY8; physiological direction left-to-right; experimental; PMID:23679205)
- Solanum lycopersicum (Tomato) (Lycopersicon esculentum): TPS3, (-)-camphene/tricyclene synthase, chloroplastic (G1JUH1; experimental; PMID:21813655)

Literature: PMID:15978541, PMID:10441373, PMID:15921711, PMID:21813655
